MNXR159946: O antigen group O:42 flippase

Reaction: Periplasmic O antigen group O:42 repeat unit on undecaprenyl diphosphate carrier (MNXM1094369) [side 1] = Periplasmic O antigen group O:42 repeat unit on undecaprenyl diphosphate carrier (MNXM1094369) [side 2]
Mass and charge balanced. Transport between compartments.

The same reaction in each source database:
- BiGG OA42F (O antigen group O:42 flippase): Periplasmic O antigen group O:42 repeat unit on undecaprenyl diphosphate carrier [periplasm] = Periplasmic O antigen group O:42 repeat unit on undecaprenyl diphosphate carrier [cytosol]
